MNXR163537: tryptamine,hydrogen-donor:oxygen oxidoreductase (4-hydroxylating)

Reaction: 4-hydroxytryptamine (MNXM1100607) + Acceptor (MNXM8975) + H2O (WATER) = Reduced acceptor (MNXM1102419) + O2 (MNXM735438) + tryptamine (MNXM806)
Not balanced or not checked.
Compounds:
- 4-hydroxytryptamine (MNXM1100607; chebi:139069), C10H13N2O, charge 1, SMILES [NH3+]CCC1=CNC2=CC=CC(O)=C12
- Acceptor (MNXM8975; keggC:C00028)
- H2O (WATER; mnx:WATER), H2O, charge 0, SMILES [H]O[H]
- Reduced acceptor (MNXM1102419; keggC:C00030)
- O2 (MNXM735438; chebi:15379), O2, charge 0, SMILES O=O
- tryptamine (MNXM806; chebi:57887), C10H13N2, charge 1, SMILES [NH3+]CCC1=CNC2=CC=CC=C12
EC numbers: 1.14.99.59 (tryptamine 4-monooxygenase)

The same reaction in each source database:
- KEGG R11912 (tryptamine,hydrogen-donor:oxygen oxidoreductase (4-hydroxylating)): Tryptamine + Reduced acceptor + Oxygen <=> 4-Hydroxytryptamine + Acceptor + H2O
